Porphyrin metabolism in an organism that the file does not name
Subsystem of OptFlux repository model iVW583, a genome-scale metabolic model of an organism that the file does not name. It holds 8 reactions and 8 genes.

1. precorrin-3B C17-methyltransferase, EC 2.1.1.131
   PRECORRIN3B + SAM -> PRECORRIN4 + SAH  (cytoplasm)
   Genes: Contig1862.orf1

2. precorrin-4 C11-methyltransferase, EC 2.1.1.133
   PRECORRIN4 + SAM -> PRECORRIN5 + SAH  (cytoplasm)
   Genes: Contig1862.orf5

3. precorrin-6Y C 5,15-methyltransferase (decarboxylating), EC 2.1.1.132
   PRECORRIN6B + 2 SAM -> CO2 + PRECORRIN8 + 2 SAH  (cytoplasm)
   Genes: Contig1862.orf6

4. precorrin-8X methylmutase, EC 5.4.1.2
   PRECORRIN8 -> HBYRINATE  (cytoplasm)
   Genes: Contig1785.orf9

5. uroporphyrinogen decarboxylase, EC 4.1.1.37
   UPRG -> 4 CO2 + CPP  (cytoplasm)
   Genes: Contig1406.orf1

6. glutamate-1-semialdehyde 2,1-aminomutase, EC 5.4.3.8
   AOPENTANOATE -> ALAV  (cytoplasm)
   Genes: Contig2088.orf11

7. porphobilinogen synthase, EC 4.2.1.24
   2 ALAV -> PBG  (cytoplasm)
   Genes: Contig2088.orf20

8. glutamate-1-semialdehyde 2,1-aminomutase, EC 5.4.3.8
   AOPENTANOATE -> ALAV  (cytoplasm)
   Genes: Contig2111.orf14

Genes: Contig1862.orf1, Contig1862.orf6, Contig1862.orf5, Contig1406.orf1, Contig2088.orf20, Contig1785.orf9, Contig2088.orf11, Contig2111.orf14